ROPN1B (Homo sapiens): relations recorded in Comparative Toxicogenomics Database

ROPN1B is affected by 4-nonylphenol [PMID 23626723]; 4-tert-octylphenol [PMID 23626723]; benzo[a]pyrene [PMID 27901495]; sodium arsenite [PMID 28589171]; trichostatin A [PMID 24935251]; valproic acid [PMID 29154799].